Organism: multiple species (generic pathway)

Steps (the source gives no order; links and order are inferred where one step's product is used by another):

Step 1. Transcription
Product: COX2 (RNA)
Template: COX2 (DNA)
Where:
  COX2 (DNA): any of Cytochrome c oxidase subunit 2
Followed by: step 2

Step 2. Translation
Product: COX2
Template: COX2 (RNA)
Where:
  COX2: family of Mus musculus COX2
Followed by: step 3

Step 3. State transition
COX2 → PGs
Followed by: step 4

Step 4. Transport
PGs → PGs
Followed by: step 96

Step 5. Unknown transition
GnRHR → SRC
Where:
  GnRHR: family of Mus musculus Gnrhr
  SRC: family of Mus musculus Src
Followed by: step 25, step 21, step 26, step 8, step 27, step 10

Step 6. Unknown transition
PKCs → SRC
Where:
  PKCs: family of Mus musculus Prkcb, Prkca, Prkce, Prkcd, Prkcz
Followed by: step 25, step 21, step 26, step 8, step 27, step 10

Step 7. Unknown transition
GnRHR → SRC
Followed by: step 25, step 21, step 26, step 8, step 27, step 10

Step 8. State transition
SRC → Cdc42
Where:
  Cdc42: family of Mus musculus Cdc42
Followed by: step 9

Step 9. State transition
Cdc42 → MAP4Ks
Where:
  MAP4Ks: family of Mus musculus Map4k3, Map4k1, Map4k4, Map4k2, Map4k5
Followed by: step 12

Step 10. State transition
SRC → Rac1 {active}
Where:
  Rac1: family of Mus musculus Rac1
Followed by: step 11, Cell migration

Step 11. State transition
Rac1 {active} → MAP4Ks
Followed by: step 12

Step 12. State transition
MAP4Ks → MAP3Ks
Where:
  MAP3Ks: family of Mus musculus Map3k8, Map3k5, Map3k10, Map3k3, Map3k4, Map3k9, Map3k2, Map3k11, Map3k7, Map3k13, Map3k14, Map3k1, Map3k12, Pcp4
Followed by: step 13, step 19

Step 13. State transition
MAP3Ks → MKK4/7
Where:
  MKK4/7: family of Mus musculus Map2k7, Map2k4
Followed by: step 14

Step 14. State transition
MKK4/7 → JNK1/2
Inhibitors (-): PPARgamma
Where:
  JNK1/2: family of Mus musculus Mapk8, Mapk9
  PPARgamma: family of Mus musculus Pparg
Followed by: step 16, step 17, step 18, step 15

Step 15. State transition
JNK1/2 → Junc
Where:
  Junc: family of Mus musculus Jun
Followed by: step 195, step 196, step 197

Step 16. State transition
JNK1/2 → COX2 (DNA)

Step 17. State transition
JNK1/2 → 3' FSHbeta (DNA)
Where:
  3' FSHbeta (DNA): any of Follitropin subunit beta

Step 18. Unknown transition
JNK1/2 → Follistatin (DNA)
Where:
  Follistatin (DNA): any of Follistatin

Step 19. State transition
MAP3Ks → MKK3/6
Where:
  MKK3/6: family of Mus musculus Map2k3, Map2k6
Followed by: step 20

Step 20. State transition
MKK3/6 → p38
Inhibitors (-): PPARgamma
Where:
  p38: family of Mus musculus Mapk14, Mapk12, Mapk13, Mapk11
Followed by: step 169, step 170, step 171, step 172, step 173, step 174

Step 21. State transition
SRC → Pyk2
Where:
  Pyk2: family of Mus musculus Ptk2b
Followed by: step 22

Step 22. State transition
Pyk2 → 2 alpha-beta integrin dimer
Where:
  alpha-beta integrin dimer (as a complex) = complex of alpha-beta integrin dimer
  alpha-beta integrin dimer: family of Mus musculus Itgb1, Itga1
Followed by: step 23

Step 23. State transition
2 alpha-beta integrin dimer → Pyk2_SRC_Grb2_Sos
Where:
  Pyk2_SRC_Grb2_Sos = complex of Grb2, Pyk2, SRC, Sos
  Grb2: family of Mus musculus Grb2
  Sos: family of Mus musculus Sos2, Sos1
Followed by: step 24

Step 24. State transition
Pyk2_SRC_Grb2_Sos → Ras
Where:
  Ras: family of Mus musculus Hras

Step 25. State transition
SRC → SRC

Step 26. State transition
SRC → Ras

Step 27. State transition
SRC → EGFR
Where:
  EGFR: family of Mus musculus Egfr

Step 28. State transition
gnaq/11 → PLCbeta
Where:
  gnaq/11: family of Mus musculus Gnaq, Gna11
  PLCbeta: family of Mus musculus Plcb1
Followed by: step 29, step 34

Step 29. State transition
PLCbeta → DAG
Followed by: step 32, step 30, step 33

Step 30. State transition
DAG → nPKCs
Where:
  nPKCs: family of Mus musculus Prkce, Prkcd
Followed by: step 31

Step 31. Unknown transition
nPKCs → AC
Where:
  AC: family of Mus musculus Adcy1
Followed by: step 96

Step 32. State transition
DAG → PKCs

Step 33. State transition
DAG → PA
Catalyst: SRC_DGK-zeta
Where:
  SRC_DGK-zeta = complex of SRC, DGK-zeta
  DGK-zeta: family of Mus musculus Dgkz

Step 34. State transition
PLCbeta → IP3
Followed by: step 35

Step 35. Transport
Ca2+ → Ca2+
Positive regulators: IP3

Step 36. State transition
JAK1 → STAT3
Where:
  STAT3: family of Mus musculus Stat3
Followed by: step 37

Step 37. Transport
STAT3 → STAT3
Followed by: step 38

Step 38. State transition
STAT3 → Isl-1 (DNA)
Where:
  Isl-1 (DNA): any of Insulin gene enhancer protein ISL-1
Followed by: step 39

Step 39. Transcription
Product: Isl-1 (RNA)
Template: Isl-1 (DNA)
Followed by: step 40, step 41

Step 40. Translation
Product: Isl-1
Template: Isl-1 (RNA)
Where:
  Isl-1: family of Mus musculus Isl1
Followed by: step 42, step 43

Step 41. Translation
Product: Isl-1
Template: Isl-1 (RNA)
Followed by: step 42, step 43

Step 42. State transition
Isl-1 → 5' LHbeta (DNA)
Where:
  5' LHbeta (DNA): any of Lutropin subunit beta

Step 43. State transition
Isl-1 → 3' FSHbeta (DNA)

Step 44. State transition
IRS → PI3K
Where:
  IRS: family of Mus musculus Irs1, Irs2, Irs4
  PI3K: family of Mus musculus Pik3r1
Followed by: step 51, step 52

Step 45. Transport
CTNNB1 → CTNNB1
Where:
  CTNNB1: family of Mus musculus Ctnnb1
Followed by: step 46, step 48

Step 46. State transition
CTNNB1 → CTNNB1_TCF
Where:
  CTNNB1_TCF = complex of CTNNB1, TCF
  TCF: family of Mus musculus Tcf7l1, Tcf7
Followed by: step 47

Step 47. State transition
CTNNB1_TCF → Junc (DNA)
Where:
  Junc (DNA): genes of PANTHER subfamilies PTHR11462:SF8
Followed by: step 145

Step 48. Heterodimer association
SF1 + CTNNB1 → CTNNB1_SF1
Where:
  SF1: family of Mus musculus Nr5a1
  CTNNB1_SF1 = complex of SF1, CTNNB1
Followed by: step 49

Step 49. State transition
CTNNB1_SF1 → 5' LHbeta (DNA)

Step 50. State transition
Alk4 → PI3K
Where:
  Alk4: family of Mus musculus Acvr1b
Followed by: step 51, step 52

Step 51. State transition
PI3K → AKT
Where:
  AKT: family of Mus musculus Akt1
Followed by: step 54, Cell Survival

Step 52. State transition
PI3K → AKT
Followed by: step 54, Cell Survival

Step 53. State transition
IRS-1 → AKT
Where:
  IRS-1: family of Mus musculus Irs1
Followed by: step 54, Cell Survival

Step 54. State transition
AKT → SMAD2-4
Where:
  SMAD2-4: family of Mus musculus Smad1, Smad3, Smad9, Smad4, Smad5, Smad2
Followed by: step 55, Cell mitosis

Step 55. State transition
SMAD2-4 → SMAD2-4
Catalyst: BMPR-IA/IB/II | Alk4_ActivinA_ActRII/IIB
Inhibitors (-): Resveratrol
Where:
  BMPR-IA/IB/II: family of Mus musculus Bmpr1b, Bmpr1a, Bmpr2
  Alk4_ActivinA_ActRII/IIB = complex of Activin A homodimer, ActRII/IIB, Alk4
  Activin A homodimer = complex of 2 Inhba
  Inhba: family of Mus musculus Inhba
  ActRII/IIB: family of Mus musculus Acvr2b, Acvr2a
Followed by: step 58, step 56

Step 56. State transition
SMAD2-4 → SMAD2-4
Followed by: step 57

Step 57. State transition
SMAD2-4 → 3' FSHbeta (DNA)
Inhibitors (-): Runx2

Step 58. State transition
SMAD2-4 → SMAD2-4

Step 59. Unknown transition
IRS → ERK1/2
Where:
  ERK1/2: family of Mus musculus Mapk3, Mapk1
Followed by: step 76, step 72, step 77, step 73, step 78, step 79

Step 60. State transition
NFAT → Nur77 (DNA)
Where:
  NFAT: family of Mus musculus Nfatc4, Nfatc2, Nfatc3, Nfatc1
  Nur77 (DNA): any of Nuclear receptor subfamily 4 group A member 1
Followed by: step 61

Step 61. Transcription
Product: Nur77 (RNA)
Template: Nur77 (DNA)
Followed by: step 62

Step 62. Translation
Product: Nur77
Template: Nur77 (RNA)
Where:
  Nur77: family of Mus musculus Nr4a1
Followed by: step 85

Step 63. Unknown transition
GnRHR → PLA2
Where:
  PLA2: family of Mus musculus Pla2g6, Pla2g4a, Pla2g4c
Followed by: step 69, step 64

Step 64. State transition
PLA2 → AA
Followed by: step 68, step 65

Step 65. State transition
AA → 12-LO
Where:
  12-LO: family of Mus musculus Alox15
Followed by: step 66

Step 66. State transition
12-LO → LTs
Followed by: step 67

Step 67. Unknown transition
LTs → CGA (RNA)

Step 68. State transition
AA → PKCs

Step 69. Unknown transition
PLA2 → COX2 (DNA)

Step 70. State transition
MEK1/2 → ERK1/2
Where:
  MEK1/2: family of Mus musculus Map2k1, Map2k2
Followed by: step 76, step 72, step 77, step 73, step 78, step 79

Step 71. State transition
MEK1/2 → ERK1/2
Followed by: step 76, step 72, step 77, step 73, step 78, step 79

Step 72. Transport
ERK1/2 → ERK1/2
Catalyst: PKCs
Inhibitors (-): PEA-15
Where:
  PEA-15: family of Mus musculus Pea15a
Followed by: step 117, step 116, step 118, step 119, step 120, step 121, step 122, step 113, Cell proliferation, Cap-dependent translation

Step 73. Unknown transition
ERK1/2 → Glut1 (DNA)
Where:
  Glut1 (DNA): any of Solute carrier family 2, facilitated glucose transporter member 1
Followed by: step 74

Step 74. Transcription
Product: Glut1 (RNA)
Template: Glut1 (DNA)
Followed by: step 75

Step 75. Translation
Product: Glut1
Template: Glut1 (RNA)
Where:
  Glut1: family of Mus musculus Slc2a1

Step 76. State transition
ERK1/2 → DUSP1
Where:
  DUSP1: family of Mus musculus Dusp1

Step 77. Unknown transition
ERK1/2 → Follistatin (DNA)

Step 78. Unknown transition
ERK1/2 → SF1

Step 79. State transition
ERK1/2 → 5' LHbeta (DNA)

Step 80. State transition
gnas → AC
Where:
  gnas: family of Mus musculus Gnas
Followed by: step 96

Step 81. State transition
Ca2+ → Ca/CaMK II
Where:
  Ca/CaMK II: family of Mus musculus Camk2b
Followed by: step 82, step 92, step 94

Step 82. State transition
Ca/CaMK II → Caln
Where:
  Caln: family of Mus musculus Ppp3ca
Followed by: step 88, step 83, step 89, step 90, step 84, step 91

Step 83. State transition
Caln → TORC1
Where:
  TORC1: family of Mus musculus Crtc1
Followed by: step 87, step 85

Step 84. State transition
Caln → TORC1
Followed by: step 87, step 85

Step 85. Heterodimer association
TORC1 + Nur77 → Nur77_TORC1
Where:
  Nur77_TORC1 = complex of TORC1, Nur77
Followed by: step 86

Step 86. State transition
Nur77_TORC1 → 3' FSHbeta (DNA)

Step 87. Unknown transition
TORC1 → CGA (DNA)
Where:
  CGA (DNA): genes of PANTHER subfamilies PTHR11509:SF0

Step 88. State transition
Caln → NFAT

Step 89. State transition
Caln → NFAT

Step 90. State transition
Caln → NFAT

Step 91. State transition
Caln → NFAT

Step 92. State transition
Ca/CaMK II → SRF
Where:
  SRF: family of Mus musculus Srf
Followed by: step 93

Step 93. State transition
SRF → c-fos (DNA)
Where:
  c-fos (DNA): genes of PANTHER subfamilies PTHR23351:SF4
Followed by: step 157

Step 94. State transition
Ca/CaMK II → 5' LHbeta (DNA)

Step 95. State transition
gnas → AC
Inhibitors (-): gnai
Where:
  gnai: family of Mus musculus Gnai3, Gnai1, Gnai2
Followed by: step 96

Step 96. State transition
AC → cAMP
Inhibitors (-): PGs | gnai/o
Where:
  gnai/o: family of Mus musculus Gnai1, Gnao1
Followed by: step 97

Step 97. State transition
cAMP → PKA
Where:
  PKA: family of Mus musculus Prkar1b
Followed by: step 100, step 101, step 102, step 103, step 98, step 104, step 105, step 106, step 107, step 108, step 109, step 110

Step 98. State transition
PKA → CREB + ATF2
Where:
  CREB: family of Mus musculus Creb1
  ATF2: family of Mus musculus Atf2
Followed by: step 99

Step 99. State transition
ATF2 → CGA (DNA)

Step 100. State transition
PKA → ER
Where:
  ER: family of Mus musculus Esrra

Step 101. State transition
PKA → MEK1/2

Step 102. State transition
PKA → SF1

Step 103. State transition
PKA → 5' FSHbeta (DNA)
Where:
  5' FSHbeta (DNA): any of Follitropin subunit beta

Step 104. State transition
PKA → CREB

Step 105. State transition
PKA → CREB

Step 106. State transition
PKA → 5' LHbeta (DNA)

Step 107. State transition
PKA → CREB

Step 108. State transition
PKA → CREB

Step 109. Unknown transition
PKA → CREB

Step 110. State transition
PKA → CREB

Step 111. Transport
ERK1/2 → ERK1/2
Followed by: step 117, step 116, step 118, step 119, step 120, step 121, step 122, step 113, Cell proliferation, Cap-dependent translation

Step 112. Unknown transition
IR → ERK1/2
Where:
  IR: family of Mus musculus Insr
Followed by: step 117, step 116, step 118, step 119, step 120, step 121, step 122, step 113, Cell proliferation, Cap-dependent translation

Step 113. Unknown transition
ERK1/2 → Annexin A5 (DNA)
Where:
  Annexin A5 (DNA): any of Annexin A5
Followed by: step 114

Step 114. Transcription
Product: Annexin A5 (RNA)
Template: Annexin A5 (DNA)
Followed by: step 115

Step 115. Translation
Product: Annexin A5
Template: Annexin A5 (RNA)
Where:
  Annexin A5: family of Mus musculus Anxa5

Step 116. State transition
ERK1/2 → mPer1 (DNA)
Where:
  mPer1 (DNA): genes of PANTHER subfamilies PTHR11269:SF8
Followed by: step 193

Step 117. Unknown transition
ERK1/2 → p65
Where:
  p65: any of RELA

Step 118. Unknown transition
ERK1/2 → JUN
Where:
  JUN: family of Mus musculus Junb, Jun

Step 119. State transition
ERK1/2 → ELK1
Where:
  ELK1: family of Mus musculus Elk1

Step 120. Unknown transition
ERK1/2 → 5' FSHbeta (DNA)

Step 121. Unknown transition
ERK1/2 → FOS
Where:
  FOS: family of Mus musculus Fosb, Fos

Step 122. State transition
ERK1/2 → EGR1
Where:
  EGR1: family of Mus musculus Egr1

Step 123. Unknown transition
GnRHR → AK006051 (DNA)
Followed by: step 124

Step 124. Transcription
Product: miR-132/212
Template: AK006051 (DNA)
Followed by: step 160

Step 125. State transition
CREB → NOSI (DNA)
Where:
  NOSI (DNA): any of Nitric oxide synthase 1
Followed by: step 126

Step 126. Transcription
Product: NOSI (RNA)
Template: NOSI (DNA)
Followed by: step 127

Step 127. Translation
Product: NOSI
Template: NOSI (RNA)
Where:
  NOSI: family of Mus musculus Nos1
Followed by: step 223, step 224

Step 128. Unknown transition
NFAT → Atf3 (DNA)
Where:
  Atf3 (DNA): genes of PANTHER subfamilies PTHR23351:SF23
Followed by: step 129

Step 129. Transcription
Product: Atf3 (RNA)
Template: Atf3 (DNA)
Followed by: step 130

Step 130. Translation
Product: Atf3
Template: Atf3 (RNA)
Where:
  Atf3: family of Mus musculus Atf3
Followed by: step 131

Step 131. State transition
Atf3 → CGA (DNA)

Step 132. State transition
Activin A homodimer → ActRII/IIB
Followed by: step 141

Step 133. State transition
PKCs → EGR1 (DNA)
Where:
  EGR1 (DNA): any of Early growth response protein 1
Followed by: step 136

Step 134. Unknown transition
IR → EGR1 (DNA)
Followed by: step 136

Step 135. State transition
ER → EGR1 (DNA)
Followed by: step 136

Step 136. Transcription
Product: EGR1 (RNA)
Template: EGR1 (DNA)
Followed by: step 137, step 139, step 138

Step 137. Heterodimer association
Csda + EGR1 (RNA) → EGR1_Csda
Where:
  Csda: family of Mus musculus Ybx3
  EGR1_Csda = complex of Csda
Followed by: step 138

Step 138. Translation
Product: EGR1
Template: EGR1 (RNA)
Positive regulators: EGR1_Csda

Step 139. Translation
Product: EGR1
Template: EGR1 (RNA)

Step 140. State transition
TBRIII → Inhba/b
Inhibitors (-): TGFbeta
Where:
  TBRIII: family of Mus musculus Tgfbr3
  Inhba/b: family of Mus musculus Inhba, Inhbb
  TGFbeta: family of Mus musculus Tgfb2, Tgfb1
Followed by: step 141

Step 141. State transition
ActRII/IIB → Activin A homodimer
Inhibitors (-): Inhba/b
Followed by: step 142

Step 142. Heterodimer association
Activin A homodimer + Alk4 → Activin A homodimer
Inhibitors (-): Inha
Where:
  Inha: family of Mus musculus Inha
Followed by: step 143

Step 143. Unknown transition
Activin A homodimer → 5' LHbeta (DNA)

Step 144. Unknown transition
NFAT → Junc (DNA)
Followed by: step 145

Step 145. Transcription
Product: Junc (RNA)
Template: Junc (DNA)
Followed by: step 146

Step 146. Translation
Product: Junc
Template: Junc (RNA)
Followed by: step 195, step 196, step 197

Step 147. Unknown transition
GnRHR → PLD
Where:
  PLD: family of Mus musculus Gpld1
Followed by: step 148

Step 148. State transition
PLD → PE + PA
Followed by: step 149

Step 149. State transition
PE → PKCs

Step 150. State transition
EIF2AK3 → 2 EIF2AK3
Positive regulators: Ca2+
Where:
  EIF2AK3: family of Mus musculus Eif2ak3
  EIF2AK3 (as a complex) = complex of EIF2AK3
Followed by: step 151

Step 151. State transition
2 EIF2AK3 → EIF2A
Where:
  EIF2A: family of Mus musculus Eif2a
Followed by: Translation attenuation of LHbeta and CGA mRNAs

Step 152. State transition
Npr2 → GC
Where:
  Npr2: family of Mus musculus Npr2
  GC: family of Mus musculus Gucy1b2, Gucy1b1
Followed by: step 153

Step 153. State transition
GC → cGMP
Followed by: step 154

Step 154. State transition
cGMP → CGA (DNA)

Step 155. Unknown transition
GnRHR → TGIF1
Where:
  TGIF1: any of TGIF1
Followed by: step 185

Step 156. State transition
ELK1_SRF → c-fos (DNA)
Where:
  ELK1_SRF = complex of SRF, ELK1
Followed by: step 157

Step 157. Transcription
Product: c-fos (RNA)
Template: c-fos (DNA)
Followed by: step 158

Step 158. Translation
Product: FOS
Template: c-fos (RNA)

Step 159. Transcription
Product: RICS (RNA)
Template: RICS (DNA)
Where:
  RICS (DNA): any of Rho GTPase-activating protein 32
Followed by: step 160

Step 160. Translation
Product: RICS
Template: RICS (RNA)
Inhibitors (-): miR-132/212
Where:
  RICS: family of Mus musculus Arhgap32
Followed by: step 161

Step 161. State transition
GTP → Rac1
Catalyst: RICS

Step 162. Unknown transition
PKCs → FOS_JUN + FOS_Jund
Where:
  FOS_JUN = complex of FOS, JUN
  FOS_Jund = complex of Jund, FOS
  Jund: family of Mus musculus Jund
Followed by: step 163

Step 163. State transition
FOS_Jund → PACAP (DNA)
Where:
  PACAP (DNA): any of Pituitary adenylate cyclase-activating polypeptide
Followed by: step 207

Step 164. Unknown transition
GnRH_GnRHR → Rap1b (DNA)
Where:
  GnRH_GnRHR = complex of GnRH, GnRHR
  GnRH: family of Mus musculus Gnrh1
  Rap1b (DNA): genes of PANTHER subfamilies PTHR24070:SF393
Followed by: step 165

Step 165. Transcription
Product: Rap1b (RNA)
Template: Rap1b (DNA)
Followed by: step 166

Step 166. Translation
Product: Rap1b
Template: Rap1b (RNA)
Where:
  Rap1b: family of Mus musculus Rap1b

Step 167. State transition
Alk4_ActivinA_ActRII/IIB → TAK1
Where:
  TAK1: family of Mus musculus Map3k7
Followed by: step 168

Step 168. State transition
TAK1 → p38
Followed by: step 169, step 170, step 171, step 172, step 173, step 174

Step 169. State transition
p38 → 3' FSHbeta (DNA)

Step 170. State transition
p38 → COX2 (DNA)

Step 171. State transition
p38 → ELK1

Step 172. Unknown transition
p38 → 5' FSHbeta (DNA)

Step 173. Unknown transition
p38 → Follistatin (DNA)

Step 174. State transition
p38 → EGR1

Step 175. Transcription
Product: LHbeta (RNA)
Template: 3' LHbeta (DNA)
Where:
  3' LHbeta (DNA): any of Lutropin subunit beta
Followed by: step 176

Step 176. Translation
Product: LHbeta
Template: LHbeta (RNA)
Where:
  LHbeta: family of Mus musculus Lhb
Followed by: LH secretion

Step 177. State transition
Pcaf_ER → Fosb (DNA)
Where:
  Pcaf_ER = complex of ER, Pcaf
  Pcaf: family of Mus musculus Kat2b
  Fosb (DNA): any of Protein FosB
Followed by: step 178

Step 178. Transcription
Product: Fosb (RNA)
Template: Fosb (DNA)
Followed by: step 179

Step 179. Translation
Product: FOS
Template: Fosb (RNA)

Step 180. State transition
ER → Zeb1 (DNA)
Where:
  Zeb1 (DNA): any of Zinc finger E-box-binding homeobox 1
Followed by: step 181

Step 181. Transcription
Product: Zeb1 (RNA)
Template: Zeb1 (DNA)
Inhibitors (-): ER
Followed by: step 182, step 183

Step 182. Translation
Product: Zeb1
Template: Zeb1 (RNA)
Where:
  Zeb1: family of Mus musculus Zeb1

Step 183. Translation
Product: Zeb1
Template: Zeb1 (RNA)

Step 184. Unknown transition
GnRHR → SKIL
Where:
  SKIL: any of SKIL
Followed by: step 185

Step 185. Transcription
Product: FSHbeta (RNA)
Template: 3' FSHbeta (DNA)
Inhibitors (-): SKIL | TGIF1
Followed by: step 186

Step 186. Translation
Product: FSHbeta
Template: FSHbeta (RNA)
Where:
  FSHbeta: family of Mus musculus Fshb

Step 187. State transition
SNURF → SP1
Where:
  SNURF: family of Mus musculus Snrpn
  SP1: family of Mus musculus Sp1
Followed by: step 188

Step 188. State transition
SP1 → 5' LHbeta (DNA)

Step 189. State transition
CBP → CBP
Catalyst: PKCs
Where:
  CBP: family of Mus musculus Crebbp
Followed by: step 190

Step 190. State transition
CBP → EGR1

Step 191. Unknown transition
Ca2+ → CNP (DNA)
Where:
  CNP (DNA): any of C-type natriuretic peptide
Followed by: step 217

Step 192. State transition
EGR1 → mPer1 (DNA)
Followed by: step 193

Step 193. Transcription
Product: mPer1 (RNA)
Template: mPer1 (DNA)

Step 194. Unknown transition
PKCs → Junc
Followed by: step 195, step 196, step 197

Step 195. State transition
Junc → GnRHR (DNA)
Where:
  GnRHR (DNA): genes of PANTHER subfamilies PTHR24241:SF22

Step 196. State transition
Junc → 5' LHbeta (DNA)

Step 197. State transition
Junc → CGA (DNA)

Step 198. Unknown transition
GnRHR → PAC1R (DNA)
Where:
  PAC1R (DNA): any of Pituitary adenylate cyclase-activating polypeptide type I receptor
Followed by: step 199

Step 199. Transcription
Product: PAC1R (RNA)
Template: PAC1R (DNA)

Step 200. State transition
PKCs → MAP2K1/2
Where:
  MAP2K1/2: family of Mus musculus Map2k1, Map2k2
Followed by: step 201

Step 201. State transition
MAP2K1/2 → MEK1/2

Step 202. Unknown transition
PKCs → CNP (DNA)
Followed by: step 217

Step 203. State transition
Ras → c-Raf
Where:
  c-Raf: family of Mus musculus Raf1
Followed by: step 204

Step 204. State transition
c-Raf → MEK1/2

Step 205. State transition
FOS → PACAP (DNA)
Followed by: step 207

Step 206. State transition
CREB → PACAP (DNA)
Followed by: step 207

Step 207. Transcription
Product: PACAP (RNA)
Template: PACAP (DNA)

Step 208. Unknown transition
GnRHR → Dnm1
Where:
  Dnm1: family of Mus musculus Dnm1
Followed by: step 209

Step 209. Unknown transition
Dnm1 → Ras

Step 210. Unknown transition
GnRHR → L-type Ca2+
Where:
  L-type Ca2+: family of Mus musculus Cacna1f, Cacna1s, Cacna1c, Cacna1d
Followed by: step 211

Step 211. Unknown transition
L-type Ca2+ → Ras

Step 212. State transition
PKCs → PR
Where:
  PR: family of Mus musculus Pgr
Followed by: step 213

Step 213. State transition
PR → 5' FSHbeta (DNA)

Step 214. Unknown transition
Linoleate → PKCe/theta
Where:
  PKCe/theta: family of Mus musculus Prkcq, Prkce
Followed by: step 215

Step 215. Unknown transition
PKCe/theta → 3' LHbeta (DNA)

Step 216. State transition
SP1_SP3 → CNP (DNA)
Where:
  SP1_SP3 = complex of SP3, SP1
Followed by: step 217

Step 217. Transcription
Product: CNP (RNA)
Template: CNP (DNA)

Step 218. Transcription
Product: Follistatin (RNA)
Template: Follistatin (DNA)
Followed by: step 219

Step 219. Translation
Product: Follistatin
Template: Follistatin (RNA)
Where:
  Follistatin: family of Mus musculus Fst

Step 220. State transition
PKCs → MT1-MMP
Where:
  MT1-MMP: family of Mus musculus Mmp14
Followed by: step 221

Step 221. State transition
MT1-MMP → EGFR

Step 222. State transition
Ca2+ → NOSI
Followed by: step 223, step 224

Step 223. State transition
Alk4_ActivinA_ActRII/IIB → Pbx1
Inhibitors (-): NOSI
Where:
  Pbx1: family of Mus musculus Pbx1

Step 224. State transition
NOSI → NO

Step 225. State transition
SMAD1/5/8 → SMAD1/5/8
Catalyst: ActRII
Inhibitors (-): GnRH
Where:
  SMAD1/5/8: family of Mus musculus Smad1, Smad9, Smad5
  ActRII: family of Mus musculus Acvr2a
Followed by: step 226

Step 226. State transition
SMAD1/5/8 → 5' FSHbeta (DNA)

Step 227. State transition
PKCs → CREB

Step 228. State transition
AR → SF1
Where:
  AR: family of Mus musculus Ar

Step 229. State transition
PKCs → Ras

Step 230. State transition
AR → 3' FSHbeta (DNA)

Step 231. State transition
CREB → Follistatin (DNA)

Step 232. State transition
CREB_TORC1 → 3' FSHbeta (DNA)
Where:
  CREB_TORC1 = complex of TORC1, CREB

Step 233. Unknown transition
Linoleate → MEK1/2

Step 234. State transition
AdipoR1/R2 → AMPK
Where:
  AdipoR1/R2: family of Mus musculus Adipor1, Adipor2
  AMPK: family of Mus musculus Sdf4, Prkag1, Prkab2, Prkag2, Prkab1, Prkaa1

Step 235. State transition
PEA-15 → PEA-15
Catalyst: PKCs

Step 236. State transition
FAK → FAK
Where:
  FAK: family of Mus musculus Ptk2

Step 237. State transition
CREB → CGA (DNA)

Step 238. Unknown transition
IR → EGR1

Step 239. Unknown transition
Unknown GPCR → PKCs

Step 240. Unknown transition
BMPR-IA/IB/II → 5' FSHbeta (DNA)

Step 241. State transition
OCT-1 → GnRHR (DNA)
Where:
  OCT-1: family of Mus musculus Pou2f1

Step 242. State transition
GR → 5' FSHbeta (DNA)
Where:
  GR: family of Mus musculus Nr3c1

Step 243. Transcription
Product: GnRHR (RNA)
Template: GnRHR (DNA)

Step 244. Transcription
Product: BMP7 (RNA)
Template: BMP7 (DNA)
Inhibitors (-): GnRH
Where:
  BMP7 (DNA): genes of PANTHER subfamilies PTHR11848:SF135

Step 245. Transcription
Product: CGA (RNA)
Template: CGA (DNA)

Step 246. State transition
? → 3' LHbeta (DNA)

Step 247. Unknown transition
MISRII → 3' LHbeta (DNA)
Where:
  MISRII: family of Mus musculus Amhr2

Step 248. Unknown transition
Alk4_ActivinA_ActRII/IIB → GnRHR (DNA)

Step 249. State transition
EGR1 → 5' LHbeta (DNA)

Step 250. State transition
SF1 → 5' LHbeta (DNA)

Step 251. State transition
AR → GnRHR (DNA)

Step 252. Heterodimer association
GnRH + SRC immune complex → GnRH_SRC immune complex
Where:
  SRC immune complex = complex of PKCs(3), KSR-1, FAK, GnRHR, Paxillin, Caveolin-1, Vinculin, SRC, Ras, Tubulin, ERK1/2, MEK1/2
  PKCs(3): family of Mus musculus Prkca, Prkce, Prkcd
  KSR-1: family of Mus musculus Ksr1
  Paxillin: family of Mus musculus Pxn
  Caveolin-1: family of Mus musculus Cav1
  Vinculin: family of Mus musculus Vcl
  Tubulin: family of Mus musculus Tuba1b, Tuba1a, Tuba1c
  GnRH_SRC immune complex = complex of Tubulin, MEK1/2, SRC, Vinculin, Paxillin, FAK, Caveolin-1, Ras, GnRHR, GnRH, KSR-1, PKCs(3), ERK1/2

Step 253. Heterodimer association
SF1 + EGR1 + p300 → EGR1_p300_SF1
Where:
  p300: family of Mus musculus Ep300
  EGR1_p300_SF1 = complex of p300, EGR1, SF1

Step 254. State transition
PKCs → (degraded)

Step 255. State transition
SMAD_PITX_OTX → 3' LHbeta (DNA)
Where:
  SMAD_PITX_OTX = complex of OTX, PITX, SMAD2-4
  OTX: family of Mus musculus Otx1
  PITX: family of Mus musculus Pitx2, Pitx1

Step 256. State transition
? → 3' LHbeta (DNA)

Step 257. State transition
SMAD2-4_Pbx1_Prep1 → 3' FSHbeta (DNA)
Where:
  SMAD2-4_Pbx1_Prep1 = complex of Pbx1, SMAD2-4, Prep1
  Prep1: family of Mus musculus Pknox1

Step 258. State transition
PITX → 3' FSHbeta (DNA)

Step 259. State transition
SNURF → SF1

Step 260. State transition
CREB → Scg2 (DNA)
Where:
  Scg2 (DNA): any of Secretogranin-2

Step 261. State transition
p65_p65 → COX2 (DNA)
Where:
  p65_p65 = complex of 2 p65

Step 262. State transition
SF1 → CGA (DNA)

Step 263. Transport
Ca2+ → Ca2+

Step 264. State transition
CLIM2 → LHX2
Where:
  CLIM2: family of Mus musculus Ldb1
  LHX2: family of Mus musculus Lhx2

Step 265. Unknown transition
Alk4_ActivinA_ActRII/IIB → CGA (DNA)

Step 266. Unknown transition
NFAT → CGA (DNA)

Step 267. Unknown transition
PKCs → CREB

Step 268. State transition
NF-Y → GnRHR (DNA)
Where:
  NF-Y: family of Mus musculus Nfya, Nfyc, Nfyb

Step 269. State transition
NF-Y_JUN_FOS → 5' FSHbeta (DNA)
Inhibitors (-): Gbeta_Ggamma
Where:
  NF-Y_JUN_FOS = complex of FOS, JUN, NF-Y
  Gbeta_Ggamma = complex of Ggamma, Gbeta
  Ggamma: family of Mus musculus Gng2
  Gbeta: family of Mus musculus Gnb4, Gnb1, Gnb3, Gnb2, Gnb5

Step 270. State transition
SF1 → 5' LHbeta (DNA)

Step 271. Unknown transition
5-HT3AR → 3' LHbeta (DNA)
Where:
  5-HT3AR: family of Mus musculus Htr3a

Step 272. State transition
MASH1 → GnRHR (DNA)
Where:
  MASH1: family of Mus musculus Ascl1

Step 273. State transition
PPARalpha/gamma → Follistatin (DNA)
Where:
  PPARalpha/gamma: family of Mus musculus Pparg, Ppara

Step 274. State transition
p65_p65 → COX2 (DNA)

Step 275. State transition
SF1 → GnRHR (DNA)

Step 276. State transition
PITX → 5' LHbeta (DNA)

Step 277. State transition
PKCs → ER

Step 278. State transition
GATA2/4 → 3' LHbeta (DNA)
Where:
  GATA2/4: family of Mus musculus Gata4, Gata2

Step 279. State transition
OCT-1 → GnRHR (DNA)

Step 280. Unknown transition
MISRII → 5' FSHbeta (DNA)

Step 281. State transition
CREB → GnRHR (DNA)

Participating genes (26): Atf3, BMP7, CGA, CNP, COX2, EGR1, FSHbeta, Follistatin, Fosb, Glut1, GnRHR, Isl-1, Junc, LHbeta, Nur77, PAC1R, PACAP, RELA, RICS, Rap1b, SKIL, TGIF1, Zeb1, c-fos, mPer1, miR-132/212

Name of the pathway: Gonadotropin releasing hormone receptor pathway
PANTHER Pathway P06664

Outcomes:
- Cap-dependent translation: regulated by: ERK1/2
- Cell Survival: regulated by: AKT
- Cell migration: regulated by: Rac1 {active}
- Cell migration: regulated by: Cdc42_GTP
- Cell mitosis: regulated by: SMAD2-4
- Cell proliferation: regulated by: ERK1/2
- LH secretion: regulated by: DRD2
- LH secretion: regulated by: PRLR
- LH secretion: regulated by: LHbeta
- LH secretion: regulated by: 5-HT3AR
- Translation attenuation of LHbeta and CGA mRNAs: regulated by: EIF2A
- Vesicular secretion: regulated by: Ca2+

Module 1